EC 3.1.1.74: cutinase (BRENDA) (part 2 of 10)
Reaction: cutin + H2O = 2 cutin monomers
Variants in Fusarium solani: R158L (amino acid substitution, 75% of wild-type activity) [Brissos 2008b]; R17S (amino acid substitution, 69% of wild-type activity) [Brissos 2008b]; R196A (amino acid substitution, 75% of wild-type activity) [Brissos 2008b]; R196E (amino acid substitution, 21% of wild-type activity) [Brissos 2008b]; S54D (amino acid substitution, 79% of wild-type activity) [Brissos 2008b]; S54E (amino acid substitution, 83% of wild-type activity) [Brissos 2008b]; S57D (amino acid substitution, 61% of wild-type activity) [Brissos 2008b]; S61D (amino acid substitution, 83% of wild-type activity) [Brissos 2008b]; T179C (amino acid substitution, 90% of wild-type activity) [Brissos 2008b]; T179E (amino acid substitution, 10% of wild-type activity) [Brissos 2008b]; T179N (amino acid substitution, 119% of wild-type activity) [Brissos 2008b]; T18D (amino acid substitution, 65% of wild-type activity) [Brissos 2008b]; T45D (amino acid substitution, 54% of wild-type activity) [Brissos 2008b]; stability of cutinase may be increased through mutations designed to avoid the transient formation of hydrophobic groups during protein movement. Because the organism has a low but significant ferulic acid esterase activity, it may be easier to introduce a high level of ferulic acid esterase activity in cutinases through point mutations [Pio 2009]; A164R (site-directed mutagenesis, the mutant shows 59% reduced activity in olive oil compared to the wild-type enzyme) [Chen 2013]; A185L (site-directed mutagenesis, the mutant shows unaltered activity in olive oil compared to the wild-type enzyme) [Chen 2013]; A195S (site-directed mutagenesis, the mutant shows 62% reduced activity in olive oil compared to the wild-type enzyme) [Chen 2013]; A199C (site-directed mutagenesis, the mutant shows no activity in olive oil) [Chen 2013]; A29S (site-directed mutagenesis, the mutant shows 36% reduced activity in olive oil compared to the wild-type enzyme) [Chen 2013]; A79G (site-directed mutagenesis, the mutant shows 50% reduced activity in olive oil compared to the wild-type enzyme) [Chen 2013]; A85F (site-directed mutagenesis, the mutant shows 36% increased activity in olive oil compared to the wild-type enzyme) [Chen 2013]; A85F (the mutant shows higher enzyme activity with hydrophobic, low-molecular-weight substrates in olive oil emulsions than the wild-type enzyme) [Chen 2013]; A85W (site-directed mutagenesis, the mutant shows 9% increased activity in olive oil compared to the wild-type enzyme) [Chen 2013]
Variants in Fusarium solani: A85W (the mutant shows higher enzyme activity with hydrophobic, low-molecular-weight substrates in olive oil emulsions than the wild-type enzyme) [Chen 2013]; D111N (site-directed mutagenesis, the mutant shows 61% reduced activity in olive oil compared to the wild-type enzyme) [Chen 2013]; D134S (site-directed mutagenesis, the mutant shows 63% reduced activity in olive oil compared to the wild-type enzyme) [Chen 2013]; D33S (site-directed mutagenesis, the mutant shows 26% reduced activity in olive oil compared to the wild-type enzyme) [Chen 2013]; D83S (site-directed mutagenesis, the mutant shows 38% reduced activity in olive oil compared to the wild-type enzyme) [Chen 2013]; E201K (site-directed mutagenesis, the mutant shows 46% reduced activity in olive oil compared to the wild-type enzyme) [Chen 2013]; G192Q (site-directed mutagenesis, the mutant shows 56% reduced activity in olive oil compared to the wild-type enzyme) [Chen 2013]; G26A (site-directed mutagenesis, the mutant shows 67% reduced activity in olive oil compared to the wild-type enzyme) [Chen 2013]; I183F (site-directed mutagenesis, the mutant shows 75% reduced activity in olive oil compared to the wild-type enzyme) [Chen 2013]; I204K (site-directed mutagenesis, the mutant shows 34% reduced activity in olive oil compared to the wild-type enzyme) [Chen 2013]; I24S (site-directed mutagenesis, the mutant shows 96% reduced activity in olive oil compared to the wild-type enzyme) [Chen 2013]; K151R (site-directed mutagenesis, the mutant shows 71% reduced activity in olive oil compared to the wild-type enzyme) [Chen 2013]; K168L (site-directed mutagenesis, the mutant shows 17% reduced activity in olive oil compared to the wild-type enzyme) [Chen 2013]; L114Y (site-directed mutagenesis, the mutant shows 80% reduced activity in olive oil compared to the wild-type enzyme) [Chen 2013]; L182A (site-directed mutagenesis, the mutant shows activity enhancement of 5fold toward high-molecular weight PET fibers compared to the wild-type enzyme) [Chen 2013]; L182W (site-directed mutagenesis, the mutant shows 81% reduced activity in olive oil compared to the wild-type enzyme) [Chen 2013]; L189F (site-directed mutagenesis, the mutant shows 9% increased activity in olive oil compared to the wild-type enzyme) [Chen 2013]; L189F (the mutant shows higher enzyme activity with hydrophobic, low-molecular-weight substrates in olive oil emulsions than the wild-type enzyme) [Chen 2013]; L81A (the mutant shows activity enhancement of 4fold toward high-molecular weight PET fibers compared to the wild-type enzyme) [Chen 2013]
Variants in Fusarium solani: L99K (site-directed mutagenesis, the mutant shows 22% reduced activity in olive oil compared to the wild-type enzyme) [Chen 2013]; M98C (site-directed mutagenesis, the mutant shows 65% reduced activity in olive oil compared to the wild-type enzyme) [Chen 2013]; N161D (site-directed mutagenesis, the mutant shows 37% reduced activity in olive oil compared to the wild-type enzyme) [Chen 2013]; N172K (site-directed mutagenesis, the mutant shows 55% reduced activity in olive oil compared to the wild-type enzyme) [Chen 2013]; N84A (site-directed mutagenesis, the mutant shows 73.5% reduced activity in olive oil compared to the wild-type enzyme) [Chen 2013]; N84A (the mutant shows activity enhancement of 1.7fold toward high-molecular weight PET fibers compared to the wild-type enzyme) [Chen 2013]; N84D (site-directed mutagenesis, the mutant shows almost no activity in olive oil) [Chen 2013]; N84L (site-directed mutagenesis, the mutant shows 97% reduced activity in olive oil compared to the wild-type enzyme) [Chen 2013]; N84W (site-directed mutagenesis, the mutant shows almost no activity in olive oil) [Chen 2013]; R156E (site-directed mutagenesis, the mutant shows 21% reduced activity in olive oil compared to the wild-type enzyme) [Chen 2013]; R156K (site-directed mutagenesis, the mutant shows 15% increased activity in olive oil compared to the wild-type enzyme) [Chen 2013]; R156L (site-directed mutagenesis, the mutant shows 29% reduced activity in olive oil compared to the wild-type enzyme) [Chen 2013]; R17E (site-directed mutagenesis, the mutant shows 66% reduced activity in olive oil compared to the wild-type enzyme) [Chen 2013]; R17N (site-directed mutagenesis, the mutant shows 69% reduced activity in olive oil compared to the wild-type enzyme) [Chen 2013]; R196E (site-directed mutagenesis, the mutant shows 55% reduced activity in olive oil compared to the wild-type enzyme) [Chen 2013]; R196K (site-directed mutagenesis, the mutant shows 62% reduced activity in olive oil compared to the wild-type enzyme) [Chen 2013]; R196L (site-directed mutagenesis, the mutant shows 56% reduced activity in olive oil compared to the wild-type enzyme) [Chen 2013]; R208A (site-directed mutagenesis, the mutant shows 36% reduced activity in olive oil compared to the wild-type enzyme) [Chen 2013]; R78L (site-directed mutagenesis, the mutant shows 51% reduced activity in olive oil compared to the wild-type enzyme) [Chen 2013]; R78N (site-directed mutagenesis, the mutant shows 66% reduced activity in olive oil compared to the wild-type enzyme) [Chen 2013]
Variants in Fusarium solani: R88A (site-directed mutagenesis, the mutant shows 61% reduced activity in olive oil compared to the wild-type enzyme) [Chen 2013]; R96N (site-directed mutagenesis, the mutant shows 43% reduced activity in olive oil compared to the wild-type enzyme) [Chen 2013]; S120A (site-directed mutagenesis, the mutant shows no activity in olive oil) [Chen 2013]; S42A (site-directed mutagenesis, the mutant shows almost no activity in olive oil) [Chen 2013]; S54E (site-directed mutagenesis, the mutant shows 66% reduced activity in olive oil compared to the wild-type enzyme) [Chen 2013]; S54K (site-directed mutagenesis, the mutant shows unaltered activity in olive oil compared to the wild-type enzyme) [Chen 2013]; S54W (site-directed mutagenesis, the mutant shows 11% reduced activity in olive oil compared to the wild-type enzyme) [Chen 2013]; S92R (site-directed mutagenesis, the mutant shows 50% reduced activity in olive oil compared to the wild-type enzyme) [Chen 2013]; T144C (site-directed mutagenesis, the mutant shows 46% reduced activity in olive oil compared to the wild-type enzyme) [Chen 2013]; T167L (site-directed mutagenesis, the mutant shows 46% reduced activity in olive oil compared to the wild-type enzyme) [Chen 2013]; T173K (site-directed mutagenesis, the mutant shows 19% increased activity in olive oil compared to the wild-type enzyme) [Chen 2013]; T173K (the mutant shows higher enzyme activity with hydrophobic, low-molecular-weight substrates in olive oil emulsions than the wild-type enzyme) [Chen 2013]; T179Y (site-directed mutagenesis, the mutant shows 31% increased activity in olive oil compared to the wild-type enzyme) [Chen 2013]; T179Y (the mutant shows higher enzyme activity with hydrophobic, low-molecular-weight substrates in olive oil emulsions than the wild-type enzyme) [Chen 2013]; T18V (site-directed mutagenesis, the mutant shows 10% reduced activity in olive oil compared to the wild-type enzyme) [Chen 2013]; T19V (site-directed mutagenesis, the mutant shows 65% reduced activity in olive oil compared to the wild-type enzyme) [Chen 2013]; T45A (site-directed mutagenesis, the mutant shows unaltered activity in olive oil compared to the wild-type enzyme) [Chen 2013]; T45K (site-directed mutagenesis, the mutant shows 26% reduced activity in olive oil compared to the wild-type enzyme) [Chen 2013]; T50V (site-directed mutagenesis, the mutant shows 75% reduced activity in olive oil compared to the wild-type enzyme) [Chen 2013]
Variants in Fusarium solani: T80D (site-directed mutagenesis, the mutant shows 68% reduced activity in olive oil compared to the wild-type enzyme) [Chen 2013]; V184A (the mutant shows activity enhancement of 2fold toward high-molecular weight PET fibers compared to the wild-type enzyme) [Chen 2013]; W69Y (site-directed mutagenesis, the mutant shows 88% reduced activity in olive oil compared to the wild-type enzyme) [Chen 2013]; Y38F (site-directed mutagenesis, the mutant shows 38% reduced activity in olive oil compared to the wild-type enzyme) [Chen 2013]
Subunits in Fusarium solani: x * 21800, cutinase I, SDS-PAGE [Purdy 1975a]; x * 21800, and a smaller band of 10600 Da, cutinase II, SDS-PAGE [Purdy 1975a]; monomer (1 * 21400, cutinase I and II, SDS-PAGE) [Purdy 1975a]; monomer [Nyon 2009]
Molecular weight in Fusarium solani: 20400 Da (cutinase II, equilibrium sedimentation) [Purdy 1975a]; 21400 Da (1 * 21400, cutinase I and II, SDS-PAGE) [Purdy 1975a]; 21800 Da (cutinase I and II, gel filtration) [Purdy 1975a]; 23400 Da (cutinase I, equilibrium sedimentation) [Purdy 1975a]; 22000 Da (molar mass found for the wild type cutinase and its mutants is identical) [Brissos 2008a]
pH optimum in Fusarium solani: 10 [Purdy 1975a, Soliday 1976]; 8 [Chen 2008]; 7.5-8 (assay at) [Baker 2012]; 5 (assay at) [Dedieu 2013]
pH range in Fusarium solani: 6-9 (pH dependence of enzyme activity is determined between pH 6.0 and 9.0) [Chen 2008]; 5-9 (has activity superior to lipases) [Pio 2009]; 8-10 (non-tagged and the C-terminal tagged cutinases) [Kwon 2009]; 3-8 [Baker 2012]
Temperature optimum in Fusarium solani: 30 °C (displays an optimal temperature at 30°C for triolein and 40°C for 4-nitrophenyl butyrate) [Chen 2008]; 40 °C (displays an optimal temperature at 30°C for triolein and 40°C for 4-nitrophenyl butyrate) [Chen 2008]; 25 °C (assay at) [Baker 2012]; 30 °C (assay at) [Dedieu 2013]
Temperature range in Fusarium solani: 20-70 °C (temperature dependence of enzyme activity is determined between 20 and 70°C) [Chen 2008]; 40-50 °C [Pio 2009]; 35-45 °C (non-tagged and the C-terminal tagged cutinases) [Kwon 2009]
pI in Fusarium solani: 8 [Pedersen 2006]
pH stability in Fusarium solani: the enzyme is unstable and functions poorly at high temperatures as well as at acidic pH conditions, biophysical parameters of cutinase as a function of pH, overview [Baker 2012]
Thermal stability in Fusarium solani: 38.5 °C (50% unfolding at pH 10.9) [Melo 2003]; 38.5 °C (50% unfolding at pH 10.9, presence of 0.5 M trehalose) [Melo 2003]; 42 °C (50% unfolding at pH 10.5) [Melo 2003]; 42 °C (50% unfolding at pH 10.5, presence of 0.5 M trehalose) [Melo 2003]; 49.8 °C (50% unfolding at pH 4.5) [Melo 2003]; 49.8 °C (50% unfolding at pH 4.5, presence of 0.5 M trehalose) [Melo 2003]; 52.6 °C (50% unfolding at pH 9.2) [Melo 2003]; 52.6 °C (50% unfolding at pH 9.2, presence of 0.5 M trehalose) [Melo 2003]; ANS binds strongly to native cutinase as a noncompetitive inhibitor with up to 5 ANS per cutinase molecule. The first ANS molecule stabilizes cutinase. The last 4 ANS molecules decrease Tm-value by up to 7°C [Pedersen 2006]; 40 °C (0.08 mM cutinase, pH 8.0, no additive, Tm-value is 40.3°C) [Pedersen 2006]; 48 °C (0.08 mM cutinase or 0.005 mM cutinase, pH 8.0, 2 M urea, Tm-value 47.5°C) [Pedersen 2006]; 52 °C (0.06 mM cutinase, pH 8.0, Tm-value is 52.0°C) [Pedersen 2006]; 55 °C (0.08 mM cutinase, pH 8.0, 20 mM 0.5 M L-Arg, Tm-value) [Pedersen 2006]; 56 °C (0.005 mM cutinase, pH 8.0, 20 mM 0.5 M L-Arg, Tm-value is 56.4°C) [Pedersen 2006]; 57 °C (0.04 mM cutinase, pH 8.0, Tm-value is 57.3°C) [Pedersen 2006]; 59 °C (0.0001 mM cutinase, pH 8.0, Tm-value is 59.3°C) [Pedersen 2006]; 59 °C (0.005 mM cutinase, pH 8.0, Tm-value is 59.3°C) [Pedersen 2006]; 35 °C (pH 8, in a water bath with agitation, half-life without additives: 45 days, half-life with 7.5% N,N-dimethylacetamide: 48 days, half-life with 15% N,N-dimethylacetamide: 159 days, half-life with 25% N,N-dimethylacetamide: 4 days, half-life with 50% N,N-dimethylacetamide: 0.4 day, half-life in presence of 25% glycerol: 134 days, half-life with 25% sorbitol: 113 days, half-life with 25% xylitol: 31 days, half-life in presence of 50% ethylene glycol: 29 days, half-life in presence of 50% polyethylene glycol: 23 days) [Matama 2006]; 40-60 °C (thermostability of Fusarium solani pisi cutinase is evaluated at both 40 and 60°C. It exhibits a similar initial increase at 40°C, but a simple exponential decay at 60°C. 50% of activity retained after 85 h at 40°C or after 5 min at 60°C) [Chen 2008]; presence of hexanol and the low water content lead to the enzyme stabilization in the interior of the micelles, increasing its thermostability [Pio 2009]; 56 °C (melting temperature. Dramatic loss in activity at 40 °C, 40% drop at 30 °C, continuous decline in activity as a function of increasing temperature) [Liu 2009]
Thermal stability in Fusarium solani: the enzyme is unstable and functions poorly at high temperatures as well as at acidic pH conditions, differential scanning calorimetry thermograms of cutinase, overview [Baker 2012]
Stability in Fusarium solani: stable in presence of hexadecyltrimethyl-ammoniumbromide [Goncalves 2000]; unstable in presence of sodium bis(2-ethylhexyl)ester sulfosuccinic acid, unfolding of protein structure [Goncalves 2000]; in bis(2-ethylhexyl) sodium sulfosuccinate reverse micelles, enzyme unfolds with mono-exponential rates, indicating a two-state process. After unfolding in reverse micelles, enzyme is less destabilised than in guanidinium hydrochloride-denatured state, which is supported by fluorescence data. NMR studies indicate a molten globule structure [Ternstrom 2005]; encapsulation of enzyme in bis(2-ethylhexyl) sodium sulfosuccinate reverse micelles induces unfolding at room temperature, presence of 1-hexanol delays or even prevents unfolding [Melo 2003]; unfolding of enzyme induced by guanidinium hydrochloride shows a stable intermediate, molten globule [Melo 2003]; micelle-forming short-chain phospholipids significantly reduce cutinase stability (both below and above the critical micelle concentration) and rates of folding (only above critical micelle concentration), trapping cutinase in an inactive state which only regains activity over hours to days, rather than the few seconds required for refolding in the absence of detergent. Destabilization decreases with increasing chain length, and increases with critical micelle concentration, indicating that monomers and micelles cooperate in destabilizing cutinase [Sehgal 2007]; ANS binds strongly to native cutinase as a noncompetitive inhibitor with up to 5 ANS per cutinase molecule. The first ANS molecule stabilizes cutinase. The last 4 ANS molecules decrease Tm by up to 7°C [Pedersen 2006]; trehalose delays thermal unfolding, thus increasing the temperature at the mid-point of unfolding by 7.2°C [Baptista 2008]; half-life time of cutinase at 35°C, pH 8, in a water bath with agitation, increases by 3.5fold with the addition of 15% N,N-dimethylacetamide and by 3fold with 1 M glycerol [Matama 2006]
Storage in Fusarium solani: 4°C [Eberl 2009]
Organic solvents in Fusarium solani: hexanol has a stabilizing effect on the enzyme activity in reverse micelles [Pio 2009]; vinyl acetate (has a stabilizing effect on the enzyme activity) [Pio 2009]
Crystal structure in Fusarium solani: crystallization of native enzyme, 27 mutant enzymes and 4 covalently inhibited complexes, crystallizes in 8 different crystal forms [Purdy 1975a]; PDB IDs 1CUS and 2CUT, X-ray diffraction structure determination [Chen 2013]
Cloning in Fusarium solani: cloned in pMa5-L and overexpressed in Escherichia coli [Goncalves 2000]; cutinase S120A is expressed in Escherichia coli BL21(DE3) [Poulsen 2006]; expression in Escherichia coli WK-6 strain [Sehgal 2007]; over-expression of recombinant cutinase cloned in pMac5-8 and its variants (S54D, L153Q and T179C) are performed with Escherichia coli WK6 strain [Brissos 2008a]; expressed in Escherichia coli Origami B(DE3) [Nyon 2009]; expressed in Escherichia coli strain Origami B(DE3) [Nyon 2009]; overexpression of recombinant cutinase and its variants is performed with strain Escherichia coli WK-6 (delta(lac-pro) galE strA F'[lacIq ZdeltaM15 proAB+]) [Brissos 2008b]; expressed in Pichia pastoris [Liu 2009]; into pPICZalphaA with the Saccharomyces cerevisiae alpha-factor signal sequence and methanol-inducible alcohol oxidase promoter, additional sequences of the c-myc epitope and (His)6-tag of the vector fused to the C-terminus of cutinase, while the other expression vector is constructed without any additional sequence. Expressed in Pichia pastoris strain X-33 [Kwon 2009]; heterologous enzyme expression, mostly with secretion to the medium, in different hosts, e.g. Escherichia coli strain W6, Bacillus subtilis, Saccharomyces cerevisiae strain SU50, Pichia pastoris, Aspergillus awamori, and Fusarium venenatum, from different plasmids and using different promoters, and using different signal peptides, e.g. alkaline phosphatase (PhoA) signal peptide, LipA signal peptide, alpha-factor signal peptide, and Fusarium solani cutinase signal peptide, overview. Optimization of method and culture conditions [Chen 2013]; heterologous expression in Nicotiana tabacum var. Petite Havana using chloroplast transformation vector pLD-cut, modification of chloroplast ultrastructures in cutinase transplastomic lines, phenotype, overview [Dedieu 2013]
Purification in Fusarium solani: osmotic shock, acid precipitation, dialysis and two sequential anion exchange chromatographic steps, followed by a final dialysis and subsequently freeze-dried. Cutinase purity is confirmed by 12.5% SDS-PAGE [Brissos 2008a]; by nickel-affinity chromatography [Nyon 2009]; by centrifugation, ultrafiltration and on Ni2+ column [Liu 2009]; non-tagged and the C-terminal tagged cutinases, by diafiltration [Kwon 2009]
Renaturation in Fusarium solani: refolding from the pH-denatured state. Existence of two distinct intermediate states in cutinase folding: an unfolding intermediate and an off-pathway folding intermediate. [Otzen 2007]
Application in Fusarium solani: biotechnology (use of enzyme in a membrane reactor in presence of 1-hexanol, operational half-life of 674 days) [Melo 2003]; industry (key for the design of biocatalysts with sufficient stability for practical applications in detergent industry) [Brissos 2008a]; industry (useful as biocatalysts in systems involving hydrolysis, esterification, and transesterification reactions. Cutinase proves to be the most well fitted enzyme for the detection of pesticide residues in foods even at very low levels. Use in fiber modification due to its hydrophobic nature and activity against biopolyesters present in plant cuticle. Use of cutinase to improve the wetting of cotton fibers. Cutinase is potentially useful for the removal of fats in laundry, but the unfolding of the enzyme in the presence of anionic surfactants limits its widespread use as an additive in industrial laundry detergents. Displays a stability profile that is well-fitted to the industrial process) [Pio 2009]; biotechnology (engineering new cutinase-inspired biocatalysts with tailor-made properties) [Liu 2009]; biotechnology (high-level secretion of cutinase in Pichia pastoris may be a promising alternative to many expression systems previously used for the large-scale production of cutinase in Saccharomyces cerevisiae as well as Escherichia coli. The functional expression of a large amount of extracellular cutinase offers the opportunity for developing an efficient high-throughput screening procedure for the improvement of enzymatic property and the development of novel biocatalysis of cutinase) [Kwon 2009]; degradation (biotechnological applications of cutinases for synthetic polyester degradation) [Baker 2012]; cutinase combined with alkaline pectinase or xylanase, can improve the degradation of cotton seed coat during the cotton fabric bioscouring process. The cutinase can modify the surface of synthetic fibers, like polyesters, polyamides, acrylics, and cellulose acetate, and improve their wettability and dyeability [Chen 2013]
Names used in Fusarium solani: Cut1 [Sehgal 2007]; cutinase-1 [Sehgal 2007]; cutinase [Brissos 2008a, Chen 2008, Nyon 2009, Brissos 2008b, Pio 2009, Liu 2009, Eberl 2009, Kwon 2009]; fungal cutinase [Chen 2008]; cutin hydrolase [Pio 2009]; cutinase 1 [Chen 2013]
Organism in Fusarium solani: recombinantly expressed in in Escherichia coli WK-6 [Baptista 2008]
Temperature Stability [°C] in Fusarium solani: trehalose delays thermal unfolding, thus increasing the temperature at the mid-point of unfolding by 7.2°C [Baptista 2008]; 49 at pH 4.5, cutinase unfolds with a Tm of 49.3°C. point. The Tm value increases 7.2 ºC in the presence of 1 M of trehalose [Baptista 2008]; 57 Tm-value in prresence of 1 mM trehalose [Baptista 2008]

Protein in Thermobifida fusca: ATCC 27730 [Du 2007]; studied in [Eberl 2009, Silva 2011, Su 2013, Su 2012, Xiaoman 2016, Su 2016, Hong 2019]; two isozymes Tfu 0882 and Tfu 0883 [Chen 2010]; Thf42_Cut1 [Herrero Acero 2011]; cut_1 (G8GER6), cut2 (Q6A0I4) (cut_1 (G8GER6): gene Cut1; cut2 (Q6A0I4): gene cut2) [Hegde 2013, Hegde 2014]; Cut1 [Chen 2013]; cut2 (E5BBQ3), cut2 (E9LVI0) [Danso 2018]; TfH (Q47RJ6) [Su 2015]
Natural substrates and products in Thermobifida fusca: the enzyme exhibits a broad substrate specificity against plant cutin, synthetic polyesters, insoluble triglycerides, and soluble esters [Chen 2010]; cutin + H2O -> cutin monomers [Hegde 2013]; the enzyme has hydrolytic activity toward phospholipids of the cell membrane, cf. EC 3.1.1.3 [Su 2013]; cutin + H2O -> cutin monomers (cutinases perform their catalysis in two discrete steps, with a covalent intermediate that links the catalytic serine to the carbonyl group of the ester being hydrolyzed) [Chen 2013]; cutinases are capable of catalyzing esterification and transesterification [Chen 2013]; cutinase is a multi-functional esterase, which shows hydrolytic activity (cutin and a variety of soluble synthetic esters, insoluble triglycerides and polyesters), synthetic activity and transester activity [Su 2012]
Substrates and products in Thermobifida fusca: p-nitrophenyl butyrate + H2O -> p-nitrophenol + butyrate [Du 2007]; 2-hydroxyethyl benzoate + H2O -> ethane-1,2-diol + benzoate (is hydrolyzed after 24 h of incubation of bisbenzoyloxyethyl terephthalate) [Eberl 2009]; bis(2-hydroxyethyl)terephthalate + H2O -> ? (hydrolysis after treatment for 5 h) [Eberl 2009]; bisbenzoyloxyethyl terephthalate + H2O -> terephthalic acid + mono(2-hydroxyethyl) terephthalate + bis(2-hydroxyethyl)terephthalate + benzoic acid + 2-hydroxyethyl benzoate [Eberl 2009]; 4-nitrophenyl butyrate + H2O -> 4-nitrophenol + butyrate [Chen 2010, Herrero Acero 2011, Chen 2013, Su 2012]; 4-nitrophenyl palmitate + H2O -> 4-nitrophenol + palmitate [Chen 2010]; tributyrin + H2O -> ? [Chen 2010]; triolein + H2O -> ? [Chen 2010]; 4-nitrophenyl acetate + H2O -> 4-nitrophenol + acetate [Herrero Acero 2011, Chen 2013]; substrate binding, modelling and docking study,overview [Herrero Acero 2011]; poly(ethylene terephthalate) + H2O -> mono-(2-hydroxyethyl) terephthalate + terephthalic acid (product: no formation of bis(2-hydroxyethyl) terephthalate. Terephthalic acid is the major hydrolysis product for Thf42_Cut1) [Herrero Acero 2011]; 4-nitrophenyl (16-methyl sulfone ester) hexadecanoate + H2O -> ? [Hegde 2013]; 4-nitrophenyl (16-methyl sulfonyl ester) hexadecanoate + H2O -> 4-nitrophenol + (16-methyl sulfonyl ester) hexadecanoate [Hegde 2013]; 4-nitrophenyl acetate + H2O -> 4-nitrophenol + acetate (high activity) [Hegde 2013]; 4-nitrophenyl butyrate + H2O -> 4-nitrophenol + butyrate (best 4-nitrophenyl ester substrate) [Hegde 2013]; 4-nitrophenyl decanoate + H2O -> 4-nitrophenol + decanoate [Hegde 2013]; 4-nitrophenyl laurate + H2O -> 4-nitrophenol + laurate [Hegde 2013]; 4-nitrophenyl laurate + H2O -> 4-nitrophenol + laurate (low activity) [Hegde 2013]; 4-nitrophenyl myristate + H2O -> 4-nitrophenol + myristate (low activity) [Hegde 2013]; 4-nitrophenyl octanoate + H2O -> 4-nitrophenol + octanoate [Hegde 2013]; 4-nitrophenyl palmitate + H2O -> 4-nitrophenol + palmitate (low activity) [Hegde 2013]; 4-nitrophenyl valerate + H2O -> 4-nitrophenol + valerate [Hegde 2013]; cutin + H2O -> cutin monomers [Chen 2013]; cutin + H2O -> cutin monomers (product: reaction products include hexadecanoic acid, octadecanoic acid, 9-octadecenoic acid, 9,12-octadecadienoic acid, 16-hydroxy hexadecanoic acid, and 18-hydroxyoctadeca-9,12-dienoic acid, ratios of wild-type and recombinant alpha-hemolysin-enzyme differ, overview) [Su 2012]
Substrates and products in Thermobifida fusca: enzyme additionally catalyzes the transesterification reaction of cellulose with triolein [Xiaoman 2016]; ethanol + caproate -> ethyl caproate + H2O [Su 2016]; enzyme catalyzes esterification reactions of acids of C3-C8 and alcohols of C1-C6 chain length [Su 2016]; poly(ethyl acrylate) + H2O -> poly(acrylic acid) + ethanol [Hong 2019]; poly(methyl acrylate) + H2O -> poly(acrylic acid) + methanol [Hong 2019]
Metals and ions in Thermobifida fusca: Ba2+ (activates isozyme Tfu 0883 7% at 1 mM) [Chen 2010]; Co2+ (activates isozyme Tfu 0882 4% and isozyme Tfu 0883 24% at 1 mM) [Chen 2010]; Mg2+ (activates isozyme Tfu 0883 11% at 1 mM) [Chen 2010]; Mn2+ (activates isozyme Tfu 0882 9% and isozyme Tfu 0883 24% at 1 mM) [Chen 2010]; Ba2+ and EDTA have no effect on enzyme activity at 1 mM and 10 mM, respectively [Chen 2010]; KCl (activates 12% at 1 mM) [Hegde 2013]; no effect on enzyme activity by 1 mM CoCl2, KCl, NiCl2, MgSO4, and MnCl2 [Hegde 2013]; no effect on enzyme activity by 1 mM CoCl2, MnCl2, and MgSO4 [Hegde 2013]; NaCl (activates 15% at 1 mM) [Hegde 2013]; NaCl (activates 20% at 1 mM) [Hegde 2013]; NiCl2 (activates 11% at 1 mM) [Hegde 2013]
Activators (+) in Thermobifida fusca: no activation in the presence of Triton X-100 due to the absence of a lid covering the active site pocket [Eberl 2009]; N,N-diethyl-2-phenylacetamide (increases hydrolysis rates of semi-crystalline poly(ethylene terephthalate) films and fabrics for cutinase. The outer layers of the polymer will be better exposed to the enzyme in the presence of N,N-diethyl-2-phenylacetamide. Overall enhancement in colour depth of 300%) [Eberl 2009]; DMF (activates 10% at 40% v/v) [Hegde 2013]; DMF (activates 6% at 40% v/v) [Hegde 2013]; DMSO (activates 14% at 40% v/v) [Hegde 2013]; DMSO (activates 9% at 40% v/v) [Hegde 2013]; sodium 2-{[(3alpha,5beta,12alpha)-3,12-dihydroxy-24-oxocholan-24-yl]amino}ethane-1-sulfonate (activates 10% at 10 mM) [Hegde 2013]; sodium 2-{[(3alpha,5beta,12alpha)-3,12-dihydroxy-24-oxocholan-24-yl]amino}ethane-1-sulfonate (activates 24% at 10 mM) [Hegde 2013]

References:
[Purdy 1975a] Purdy, R.E.; Kolattukudy, P.E. Hydrolysis of plant cuticle by plant pathogens. Properties of cutinase I, cutinase II, and a nonspecific esterase isolated from Fusarium solani pisi (1975), Biochemistry, 14, 2832-2840.
[Goncalves 2000] Goncalves, A.M.; Serro, A.P.; Aires-Barros, M.R.; Cabral, J.M.S. Effects of ionic surfactants used in reversed micelles on cutinase activity and stability (2000), Biochim. Biophys. Acta, 1480, 92-106.
[Soliday 1976] Soliday, C.L.; Kolattukudy, P.E. Isolation and characterization of a cutinase from Fusarium roseum culmorum and its immunological comparison with cutinase from F. solani pisi (1976), Arch. Biochem. Biophys., 176, 334-343.
[Ternstrom 2005] Ternstrom, T.; Svendsen, A.; Akke, M.; Adlercreutz, P. Unfolding and inactivation of cutinases by AOT and guanidine hydrochloride (2005), Biochim. Biophys. Acta, 1748, 74-83.
[Melo 2003] Melo, E.P.; Baptista, R.P.; Cabral, J.M.S. Improving cutinase stability in aqueous solution and in reverse micelles by media engineering (2003), J. Mol. Catal. B, 22, 299-306.
[Poulsen 2006] Poulsen, K.R.; S?rensen, T.K.; Duroux, L.; Petersen, E.I.; Petersen, S.B.; Wimmer, R. The interaction of Fusarium solani pisi cutinase with long chain spin label esters (2006), Biochemistry, 45, 9163-9171.
[Sehgal 2007] Sehgal, P.; Bang Nielsen, S.; Pedersen, S.; Wimmer, R.; Otzen, D.E. Modulation of cutinase stability and structure by phospholipid detergents (2007), Biochim. Biophys. Acta, 1774, 1544-1554.
[Otzen 2007] Otzen, D.E.; Giehm, L.; Baptista, R.P.; Kristensen, S.R.; Melo, E.P.; Pedersen, S. Aggregation as the basis for complex behavior of cutinase in different denaturants (2007), Biochim. Biophys. Acta, 1774, 323-333.
[Pedersen 2006] Pedersen, S.; Nesgaard, L.; Baptista, R.P.; Melo, E.P.; Kristensen, S.R.; Otzen, D.E. pH-dependent aggregation of cutinase is efficiently suppressed by 1,8-ANS (2006), Biopolymers, 83, 619-629.
[Baptista 2008] Baptista, R.P.; Pedersen, S.H.; Cabrita, G.J.; Otzen, D.E.; Cabral, J.M.; Melo, E.P. Thermodynamics and mechanism of cutinase stabilization by trehalose (2008), Biopolymers, 89, 538-547.
[Matama 2006] Matama, T.; Vaz, F.; Guebitz, G.M.; Cavaco-Paulo, A. The effect of additives and mechanical agitation in surface modification of acrylic fibres by cutinase and esterase (2006), Biotechnol. J., 1, 842-849.
[Du 2007] Du, G.C.; Zhang, S.L.; Hua, Z.Z.; Zhu, Y.; Chen, J. Enhanced cutinase production with Thermobifida fusca by two-stage pH control strategy (2007), Biotechnol. J., 2, 365-369.
[Brissos 2008a] Brissos, V.; Melo, E.P.; Martinho, J.M.; Cabral, J.M. Biochemical and structural characterisation of cutinase mutants in the presence of the anionic surfactant AOT (2008), Biochim. Biophys. Acta, 1784, 1326-1334.
[Chen 2008] Chen, S.; Tong, X.; Woodard, R.W.; Du, G.; Wu, J.; Chen, J. Identification and characterization of bacterial cutinase (2008), J. Biol. Chem., 283, 25854-25862.
[Nyon 2009] Nyon, M.P.; Rice, D.W.; Berrisford, J.M.; Hounslow, A.M.; Moir, A.J.; Huang, H.; Nathan, S.; Mahadi, N.M.; Bakar, F.D.; Craven, C.J. Catalysis by Glomerella cingulata cutinase requires conformational cycling between the active and inactive states of its catalytic triad (2009), J. Mol. Biol., 385, 226-235.
[Brissos 2008b] Brissos, V.; Eggert, T.; Cabral, J.M.; Jaeger, K.E. Improving activity and stability of cutinase towards the anionic detergent AOT by complete saturation mutagenesis (2008), Protein Eng. Des. Sel., 21, 387-393.
[Pio 2009] Pio, T.; Macedo, G. Cutinases: Properties and industrial applications (2009), Adv. Appl. Microbiol., 66, 77-95.
[Liu 2009] Liu, Z.; Gosser, Y.; Baker, P.J.; Ravee, Y.; Lu, Z.; Alemu, G.; Li, H.; Butterfoss, G.L.; Kong, X.P.; Gross, R.; Montclare, J.K. Structural and functional studies of Aspergillus oryzae cutinase: enhanced thermostability and hydrolytic activity of synthetic ester and polyester degradation (2009), J. Am. Chem. Soc., 131, 15711-15716.
[Eberl 2009] Eberl, A.; Heumann, S.; Brueckner, T.; Araujo, R.; Cavaco-Paulo, A.; Kaufmann, F.; Kroutil, W.; Guebitz, G.M. Enzymatic surface hydrolysis of poly(ethylene terephthalate) and bis(benzoyloxyethyl) terephthalate by lipase and cutinase in the presence of surface active molecules (2009), J. Biotechnol., 143, 207-212.
[Kwon 2009] Kwon, M.A.; Kim, H.S.; Yang, T.H.; Song, B.K.; Song, J.K. High-level expression and characterization of Fusarium solani cutinase in Pichia pastoris (2009), Protein Expr. Purif., 68, 104-109.
[Baker 2012] Baker, P.; Poultney, C.; Liu, Z.; Gross, R.; Montclare, J. Identification and comparison of cutinases for synthetic polyester degradation (2012), Appl. Microbiol. Biotechnol., 93, 229-240.
[Silva 2011] Silva, C.; Da, S.; Silva, N.; Matama, T.; Araujo, R.; Martins, M.; Chen, S.; Chen, J.; Wu, J.; Casal, M.; Cavaco-Paulo, A. Engineered Thermobifida fusca cutinase with increased activity on polyester substrates (2011), Biotechnol. J., 6, 1230-1239.
[Chen 2010] Chen, S.; Su, L.; Billig, S.; Zimmermann, W.; Chen, J.; Wu, J. Biochemical characterization of the cutinases from Thermobifida fusca (2010), J. Mol. Catal. B, 63, 121-127.
[Herrero Acero 2011] Herrero Acero, E.; Ribitsch, D.; Steinkellner, G.; Gruber, K.; Greimel, K.; Eiteljoerg, I.; Trotscha, E.; Wei, R.; Zimmermann, W.; Zinn, M.; Cavaco-Paulo, A.; Freddi, G.; Schwab, H.; Guebitz, G. Enzymatic surface hydrolysis of PET: Effect of structural diversity on kinetic properties of cutinases from Thermobifida (2011), Macromolecules, 44, 4632-4640.
[Hegde 2013] Hegde, K.; Veeranki, V.D. Production optimization and characterization of recombinant cutinases from Thermobifida fusca sp. NRRL B-8184 (2013), Appl. Biochem. Biotechnol., 170, 654-675.
[Hegde 2014] Hegde, K.; Dasu, V.V. Structural stability and unfolding properties of cutinases from Thermobifida fusca (2014), Appl. Biochem. Biotechnol., 174, 803-819.
[Su 2013] Su, L.; Woodard, R.W.; Chen, J.; Wu, J. Extracellular location of Thermobifida fusca cutinase expressed in Escherichia coli BL21(DE3) without mediation of a signal peptide (2013), Appl. Environ. Microbiol., 79, 4192-4198.
[Chen 2013] Chen, S.; Su, L.; Chen, J.; Wu, J. Cutinase: characteristics, preparation, and application (2013), Biotechnol. Adv., 31, 1754-1767.
[Su 2012] Su, L.; Chen, S.; Yi, L.; Woodard, R.W.; Chen, J.; Wu, J. Extracellular overexpression of recombinant Thermobifida fusca cutinase by alpha-hemolysin secretion system in E. coli BL21(DE3) (2012), Microb. Cell Fact., 11, 8-8.
[Dedieu 2013] Dedieu, L.; Serveau-Avesque, C.; Canaan, S. Identification of residues involved in substrate specificity and cytotoxicity of two closely related cutinases from Mycobacterium tuberculosis (2013), PLoS ONE, 8, e66913.
[Danso 2018] Danso, D.; Schmeisser, C.; Chow, J.; Zimmermann, W.; Wei, R.; Leggewie, C.; Li, X.; Hazen, T.; Streit, W.R. New insights into the function and global distribution of polyethylene terephthalate (PET)-degrading bacteria and enzymes in marine and terrestrial metagenomes (2018), Appl. Environ. Microbiol., 84, e02773-17 .
[Xiaoman 2016] Xiaoman, Z.; Teresa, M.; Artur, R.; Carla, S.; Jing, W.; Jiajia, F.; Artur, C. Cutinase promotes dry esterification of cotton cellulose (2016), Biotechnol. Prog., 32, 60-65 .
[Su 2016] Su, L.; Hong, R.; Guo, X.; Wu, J.; Xia, Y. Short-chain aliphatic ester synthesis using Thermobifida fusca cutinase (2016), Food Chem., 206, 131-136 .
[Su 2015] Su, L.; Yu, L.; Xu, C.; Wu, J. Extracellular expression of Thermobifida fusca cutinase with pelB signal peptide depends on more than type II secretion pathway in Escherichia coli (2015), J. Biotechnol., 204, 47-52 .
[Hong 2019] Hong, R.; Su, L.; Wu, J. Cutinases catalyze polyacrylate hydrolysis and prevent their aggregation (2019), Polym. Degrad. Stab., 159, 23-30 .